EC 2.7.12.1: dual-specificity kinase (BRENDA) (part 5 of 5)

Heizmann, B; Reth, M.; Infantino, S. Syk is a dual-specificity kinase that self-regulates the signal output from the B-cell antigen receptor (2010), Proc. Natl. Acad. Sci. USA, 107, 18563-18568.
Organisms: Homo sapiens
Protein: SYK (P43405) (cf. EC 2.7.10.2)
Natural substrates and products: ATP + a protein -> ADP + a phosphoprotein; ATP + adaptor protein SH2 domain-containing leukocyte protein -> ADP + phospho-[adaptor protein SH2 domain-containing leukocyte protein] (phosphorylation of SLP-65 on several tyrosines); ATP + immunglobulin-alpha -> ADP + phospho-[immunglobulin-alpha] (the inhibitory residue of Ig-alpha S197 is phosphorylated in activated B cells by Syk)
Substrates and products: ATP + a protein -> ADP + a phosphoprotein (enzyme Syk phosphoryles serine and tyrosine residues); ATP + adaptor protein SH2 domain-containing leukocyte protein -> ADP + phospho-[adaptor protein SH2 domain-containing leukocyte protein]; ATP + immunglobulin-alpha -> ADP + phospho-[immunglobulin-alpha] (phosphorylation of tyrosines of Ig-alpha and Ig-beta and on Ser197, immunohistochemic determination of phosphorylation site Ser197); autophosphorylation of Syk at Tyr630
Cofactors: ATP
Metals and ions: Mg2+ (required)
Function: rebuilding of the BCR receptor complex in S2 Drodophila melanogster system and phosphorylation and analysis with Syk overview; physiological function (Syk is a dual-specificity kinase, phosphorylating serine and tyrosine residues, that self-regulates the signal output from the B-cell antigen receptor. The B-cell antigen receptor (BCR) comprises the membrane-bound Ig molecule and the Ig-alpha/Ig-beta heterodimer, which function as the ligand-binding and signaling subunits, respectively. The cytoplasmic tails of Ig-alpha and Ig-beta contain an immunoreceptor tyrosine-based activation motif. The ITAM tyrosines of Ig-alpha and Ig-beta are phosphorylated by Syk. And enzyme Syk (spleen tyrosine kinase) phosphorylates S197 on Ig-alpha, not only activating but also inhibiting signaling from the B-cell antigen receptor. Phosphorylation of S197 in the Ig-alpha cytoplasmic tail plays a negative role in B-cell antigen receptor (BCR) activation)
Source tissue: B-lymphocyte; spleen
Names used: Spleen tyrosine kinase; Syk (cf. EC 2.7.10.2)

Miao, R.; Wu, Y.; Zhang, H.; Zhou, H.; Sun, X.; Csizmadia, E.; He, L.; Zhao, Y.; Jiang, C.; Miksad, R.A.; Ghaziani, T.; Robson, S.C.; Zhao, H. Utility of the dual-specificity protein kinase TTK as a therapeutic target for intrahepatic spread of liver cancer (2016), Sci. Rep., 6, 33121.
Organisms: Homo sapiens
Protein: TTK (P33981)
Function: malfunction (TTK knockdown inhibits growth, migration and invasiveness of human liver cancer cells in vitro, TTK deficiency induces cell death of liver cancer cells in vitro. In HepG2 cell line, TTK knockdown also results in increased numbers of enlarged viable cells and to significantly increaed levels of LC3-II protein, a sensitive indicator of autophagy. No no difference in overall levels of apoptotic cells, but relative TTK deficiency leads to enhanced senescent and autophagic cell death); physiological function (TTK is a dual-specificity protein kinase that is thought to be involved in mitotic spindle assembly checkpoint and control of cell cycle program. Increased intratumoral expression of TTK correlates with aggressive clinical course and low survival in liver cancer8. TTK has pro-carcinogenic roles in hepatocellular carcinoma development and progression)
Source tissue: Hep-G2 cell; hepatocellular carcinoma cell (levels of TTK protein are significantly elevated in neoplastic tissues from a cohort of liver cancer patients, when compared with adjacent hepatic tissues); Huh-7 cell; liver (levels of TTK protein are significantly elevated in neoplastic tissues from a cohort of liver cancer patients, when compared with adjacent hepatic tissues)
Variants: generation of stable TTK-deficient hepatoccellular carcinoma cells using lentiviral shRNA methods. The cell lines display differential sensitivity to TTK inhibition. Production of TTK deficiency is only possible in Hep-G2 and Huh-7 cell lines, whereas knockdown of TTK is lethal for Hep-3B and PLC/PRL/5 cells. TTK deficiency induces cell death of liver cancer cells in vitro
Application: diagnostics (the enzyme can act as a bona fide biomarker for liver cancer with prognostic significance in a large cohort of liver cancer patients)
Names used: dual-specificity protein kinase; TTK

Morrugares, R.; Correa-Saez, A.; Moreno, R.; Garrido-Rodriguez, M.; Munoz, E.; de la Vega, L.; Calzado, M.A. Phosphorylation-dependent regulation of the NOTCH1 intracellular domain by dual-specificity tyrosine-regulated kinase 2 (2020), Cell. Mol. Life Sci., 77, 2621-2639 .
Organisms: Homo sapiens
Protein: DYRK2 (Q92630)
Substrates and products: ATP + Notch-IC -> ADP + phosphorylated Notch-IC
Function: physiological function (DYRK2 phosphorylates Notch1-IC in response to chemotherapeutic agents and facilitates its proteasomal degradation by FBXW7 ubiquitin ligase through a Thr-2512 phosphorylation-dependent mechanism. DYRK2 regulation by chemotherapeutic agents has a relevant effect on the viability, motility and invasion capacity of cancer cells expressing NOTCH1)
Source tissue: HEK-293T cell; HeLa cell; MCF-7 cell; MDA-MB-468 cell
Application: medicine (DYRK2 phosphorylates Notch1-IC in response to chemotherapeutic agents and facilitates its proteasomal degradation by FBXW7 ubiquitin ligase through a Thr-2512 phosphorylation-dependent mechanism. DYRK2 regulation by chemotherapeutic agents has a relevant effect on the viability, motility and invasion capacity of cancer cells expressing NOTCH1)
Names used: DYRK2

Hao, K.; Ullah, H.; Jarwar, A.R.; Nong, X.; Tu, X.; Zhang, Z. Molecular identification and diapause-related functional characterization of a novel dual-specificity kinase gene, MPKL, in Locusta migratoria (2019), FEBS Lett., 593, 3064-3074 .
Organisms: Locusta migratoria
Function: physiological function (MPKL promotes photoperiodic diapause induction of Locusta migratoria. MPKL significantly inhibits Akt and FOXO (i.e. forkhead box protein O) phosphorylation levels in ovaries, and also enhances reactive oxygen species, superoxide dismutase and catalase activities, whereas peroxidase activity is decreased under both photoperiodic regimes)
Source tissue: fat body (MPKL gene expression in the fat bodies treated under short day is 129.9-times higher than for individuals treated under long days); ovary (MPKL gene expression in the ovaries of animals treated under short day is 7.4-times higher than for individuals treated under long days)
Names used: MPKL; mycetozoa protein kinase-like

Guterman-Ram, G.; Pesic, M.; Orenbuch, A.; Czeiger, T.; Aflalo, A.; Levaot, N. Dual-specificity tyrosine phosphorylation-regulated kinase 2 regulates osteoclast fusion in a cell heterotypic manner (2018), J. Cell. Physiol., 233, 617-629 .
Organisms: Homo sapiens
Protein: DYRK2 (Q92630)
Function: physiological function (Dyrk2 down regulation promotes osteoclast fusion, whereas its overexpression inhibits fusion. Dyrk2 knockdown increases the number of nuclei in osteoclasts. Dyrk2 also promotes the fusion of foreign-body giant cells. Dyrk2 limits the expansion of multinucleated founder cells through the suppression of the fusion competency of follower cells)
Source tissue: monocyte (bone marrow monocyte); osteoclast; RAW-264.7 cell
Names used: dual specificity tyrosine-phosphorylation-regulated kinase 2; DYRK2

Kim, K.; Cha, J.S.; Cho, Y.S.; Kim, H.; Chang, N.; Kim, H.J.; Cho, H.S. Crystal structure of human dual-specificity tyrosine-regulated kinase 3 reveals new structural features and insights into its auto-phosphorylation (2018), J. Mol. Biol., 430, 1521-1530 .
Organisms: Homo sapiens
Protein: DYRK3 (O43781)
Substrates and products: ATP + PRAS40 -> ADP + phosphorylated PRAS40 (i.e. proline rich Akt substrate 40)
Inhibitors (-): GSK-626616 (i.e. (5Z)-2-(2,6-dichloroanilino)-5-[(quinoxalin-6-yl)methylidene]-1,3-thiazol-4(5H)-one, ATP competitive inhibitor); harmine (ATP competitive inhibitor)
Post-translational modification: phosphoprotein (residue S350 is a phosphorylation site)
Variants: K238M (loss of kinase activity); S350A (50% of wild-type activity, melting temperature decreases by almost 5 degrees compared to wild-type); S350D (80% of wild-type activity, melting temperature is similar to wild-type); S350E (90% of wild-type activity, melting temperature decreases by 2 degrees compared to wild-type)
Thermal stability: 41.8 °C (melting temperature, mutant S350A); 44.3 °C (melting temperature, mutant S350E); 46.5 °C (melting temperature, wild-type); 46.8 °C (melting temperature, mutant S350D)
Crystal structure: structure of the mature form in complex with inhibitor harmine, to 1.9 A resolution. The phosphorylation of residue S350 increases the stability of DYRK3 and enhances its kinase activity. The N-terminal autophosphorylation accessory domain stabilizes the DYRK3 protein, followed by autophosphorylation of the tyrosine of the activation loop, which is important for kinase activity
Names used: dual specificity tyrosine-phosphorylation-regulated kinase 3; DYRK3

Kisaka, J.; Ratner, L.; Kyei, G. The dual-specificity kinase DYRK1A modulates the levels of cyclin L2 to control HIV replication in macrophages (2020), J. Virol., 94, e01583 .
Organisms: Homo sapiens
Protein: DYRK1A (Q13627)
Substrates and products: ATP + cyclin L2 -> ADP + phosphorylated cyclin L2
Function: physiological function (cyclin L2promotes HIV-1 replication through interactions with DYRK1A. Knockdown or inhibition of DYRK1A increases HIV-1 replication in macrophages, while depletion of cyclin L2 decreases HIV-1 replication. Depletion of DYRK1A increases expression levels of cyclin L2. Mutations of cyclin L2 at serine residues preceding proline abolishes phosphorylation by DYRK1A, significantly stabilizes cyclin L2 and increases HIV-1 replication in macrophages)
Localisation: nucleus (cyclin L2 and DYRK1A colocalize in the nucleus)
Source tissue: macrophage
Application: medicine (DYRK1A controls cyclin L2 expression, leading to restriction of HIV replication in macrophages)
Names used: dual specificity tyrosine-phosphorylation-regulated kinase 1A; DYRK1A

Huang, W.Y.; Wu, Y.C.; Pu, H.Y.; Wang, Y.; Jang, G.J.; Wu, S.H. Plant dual-specificity tyrosine phosphorylation-regulated kinase optimizes light-regulated growth and development in Arabidopsis (2017), Plant Cell Environ., 40, 1735-1747 .
Organisms: Arabidopsis thaliana
Protein: YAK1 (Q8RWH3)
Function: physiological function (kinase YAK1 interacts with LIGHT-REGULATED WD1 (LWD1). YAK1 is an important regulator for various light responses, including the circadian clock, photomorphogenesis and reproductive development. AtYAK1 can antagonize the function of LIGHT-REGULATED WDs in regulating the circadian clock and photoperiodic flowering. YAK1 regulates light-induced period-length shortening and photomorphogenic development. YAK1 mediates plant fertility especially under inferior light conditions including low light and short-day length)
Names used: YAK1; YET ANOTHER KINASE1